Organism: Homo sapiens
EC: 1.14.18.-
Location: Endoplasmic reticulum membrane; Multi-pass membrane protein; Multi-pass membrane protein; Microsome membrane
General function: Involved in heme binding
Specific function: Required for alpha-hydroxylation of free fatty acids and the formation of alpha-hydroxylated sphingolipids
Domains: FA_hydroxylase (PF04116), Cyt-b5 (PF00173)

Associated metabolites
Heme; Fe2+

Gene Ontology
Component: endoplasmic reticulum; organelle; membrane-bounded organelle; intracellular membrane-bounded organelle
Function: cation binding; iron ion binding; heme binding; oxidoreductase activity; transition metal ion binding; ion binding; catalytic activity; binding; metal ion binding
Process: membrane lipid metabolic process; sphingolipid metabolic process; cellular lipid metabolic process; lipid metabolic process; oxidation reduction; fatty acid biosynthetic process; fatty acid metabolic process; monocarboxylic acid metabolic process; carboxylic acid metabolic process; oxoacid metabolic process; organic acid metabolic process; cellular metabolic process; primary metabolic process; metabolic process

References
PMID 14702039, PMID 15489334, PMID 10493829, PMID 15337768, PMID 17355976, PMID 19068277

Protein: Fatty acid 2-hydroxylase (gene FA2H, UniProt Q7L5A8, HMDBP08645, locus 16q23); also called Fatty acid alpha-hydroxylase